Lipoprotein biosynthesis (N-acyl transfer) in Bordetella parapertussis (strain 12822 / ATCC BAA-587 / NCTC 13253)

Class: Protein modification

Member: Putative apolipoprotein N-acyltransferase, gene lnt (BPP1137), UniProt P61033, EC 2.3.1.269
  N-terminal S-1,2-diacyl-sn-glyceryl-L-cysteinyl-[lipoprotein] + a glycerophospholipid = N-acyl-S-1,2-diacyl-sn-glyceryl-L-cysteinyl-[lipoprotein] + a 2-acyl-sn-glycero-3-phospholipid + H(+) [RHEA:48228]
  Location: Cell inner membrane; Multi-pass membrane protein
  Function: Catalyzes the phospholipid dependent N-acylation of the N-terminal cysteine of apolipoprotein, the last step in lipoprotein maturation.
  Evidence for the pathway: by sequence model
